CKAP5: pathway-derived functional interactions
Reactome functional interaction network. Organism: Homo sapiens.

- CKAP5 acts on [catalysis] RAB8A.
- CKAP5 is acted on by [activation] ILK, SEPTIN2.
- CKAP5 is acted on by [catalysis, same complex, shared input] PLK1.
- CKAP5 is acted on by [catalysis, same complex] CDK1.
- CKAP5 is acted on by [catalysis] CCNB1, CCNB2, ESPL1.
- CKAP5 is functionally linked, without direction, to [same complex, same reaction, shared input] CDC42, DIAPH2.
- CKAP5 is functionally linked, without direction, to [same complex, shared input] AHCTF1, AHI1, AJUBA, AURKA, AURKB, B9D1, B9D2, BIRC5, BORA, BUB1, BUB1B, BUB3, C2CD3, CC2D2A, CDC20, CDCA5, CDCA8, CENPA, CENPC, CENPE, CENPF, CENPH, CENPI, CENPK, CENPL, CENPM, CENPN, CENPO, CENPP, CENPQ, CENPS, CENPT, CENPU, CEP164, CEP83, CEP89, CLASP1, CLASP2, CLIP1, DSN1, DYNC1H1, DYNC1I1, DYNC1I2, DYNC1LI1, DYNC1LI2, DYNLL1, DYNLL2, EML4, ERCC6L, FBF1, HMMR, INCENP, ITGB3BP, KIF18A, KIF2A, KIF2B, KIF2C, KNL1, KNTC1, MAD1L1, MAD2L1, MAPRE1, MARK4, MIS12, MKS1, MZT1, MZT2A, MZT2B, NDC80, NDE1, NDEL1, NEDD1, NME7, NPHP1, NPHP4, NSL1, NUDC, NUF2, NUMA1, NUP107, NUP133, NUP160, NUP37, NUP43, NUP85, NUP98, PAFAH1B1, PDS5A, PDS5B, PMF1, PPP1CC, RAB11A, RAB3IP, RAD21, RANBP2, RANGAP1, RCC2, RPGRIP1L, RPS27, SCLT1, SEC13, SEH1L, SGO1, SGO2, SKA1, SKA2, SMC1A, SMC3, SPC24, SPC25, SPDL1, STAG1, STAG2, TACC1, TACC3, TAOK1, TCTN1, TCTN2, TCTN3, TDRD7, TMEM216, TMEM67, TPX2, TTBK2, TUBG1, TUBG2, TUBGCP2, TUBGCP3, TUBGCP4, TUBGCP5, TUBGCP6, WAPL, XPO1, ZW10, ZWILCH, ZWINT.
- CKAP5 is functionally linked, without direction, to [same complex] ACTR1A, AKAP9, ALMS1, CCP110, CDK5RAP2, CEP131, CEP135, CEP152, CEP162, CEP192, CEP250, CEP290, CEP41, CEP43, CEP57, CEP63, CEP70, CEP72, CEP76, CEP78, CEP97, CETN2, CNTRL, CPAP, CSNK1D, CSNK1E, DCTN1, DCTN2, DCTN3, HAUS1, HAUS2, HAUS3, HAUS4, HAUS5, HAUS6, HAUS7, HAUS8, HSP90AA1, IQCB1, KIF24, NEK2, NINL, ODF2, OFD1, PCM1, PCNT, PLK4, PPP2R1A, PRKACA, PRKAR2B, SDCCAG8, SFI1, SSNA1, TUBA1A, TUBA4A, TUBB, TUBB4A, TUBB4B, YWHAE, YWHAG.